RHEA:26482: tRNA dimethylallyltransferase (part 1 of 3)

Enzyme classification: EC 2.5.1.75, tRNA dimethylallyltransferase
Equation: adenosine(37) in tRNA + dimethylallyl diphosphate = N(6)-dimethylallyladenosine(37) in tRNA + diphosphate
Left side:
- adenosine(37) in tRNA: GENERIC:10162; reactive part AMP residue (CHEBI:74411, position 37)
- dimethylallyl diphosphate [prenyl diphosphate(3−)]: CHEBI:57623; formula C5H9O7P2, charge -3; SMILES CC(C)=CCOP(=O)([O-])OP(=O)([O-])[O-]
Right side:
- N(6)-dimethylallyladenosine(37) in tRNA: GENERIC:10375; reactive part N(6)-(3-methylbut-2-en-1-yl)-adenosine 5'-phosphate residue (CHEBI:74415, position 37)
- diphosphate [diphosphate(3−)]: CHEBI:33019; formula HO7P2, charge -3; SMILES O=P([O-])([O-])OP(=O)([O-])O
Reaction SMILES (left to right): *O[C@H]1[C@@H](O)[C@H](N2C=NC3=C2N=CN=C3N)O[C@@H]1COP(*)(=O)[O-].CC(C)=CCOP(=O)([O-])OP(=O)([O-])[O-]>>*O[C@H]1[C@@H](O)[C@H](N2C=NC3=C2N=CN=C3NCC=C(C)C)O[C@@H]1COP(*)(=O)[O-].O=P([O-])([O-])OP(=O)([O-])O
Status: approved, chemically balanced.
Gene Ontology function: GO:0052381 tRNA dimethylallyltransferase activity
Cross-references: EcoCyc RXN0-6274; MetaCyc RXN0-6274; KEGG R01122

Enzymes curated in Swiss-Prot (792 proteins, 771 organisms):
- Arabidopsis thaliana (Mouse-ear cress): IPT9, tRNA dimethylallyltransferase 9 (Q9C5J6); IPT2, tRNA dimethylallyltransferase 2 (Q9ZUX7; experimental; PMID:11313355, PMID:11479373)
- Homo sapiens (Human): TRIT1, tRNA dimethylallyltransferase (Q9H3H1; experimental; PMID:24126054, PMID:24901367)
- Mus musculus (Mouse): Trit1, tRNA dimethylallyltransferase (Q80UN9; experimental; PMID:23289710)
- Saccharomyces cerevisiae (strain ATCC 204508 / S288c) (Baker's yeast): MOD5, tRNA dimethylallyltransferase (P07884; physiological direction left-to-right; experimental; PMID:18852462, PMID:3031456)
- Salmonella typhimurium (strain LT2 / SGSC1412 / ATCC 700720): miaA, tRNA dimethylallyltransferase (P37724; experimental; PMID:25453905)
- Acaryochloris marina (strain MBIC 11017): miaA, tRNA dimethylallyltransferase (B0CG28; by sequence model)
- Acetivibrio thermocellus (strain ATCC 27405 / DSM 1237 / JCM 9322 / NBRC 103400 / NCIMB 10682 / NRRL B-4536 / VPI 7372) (Clostridium thermocellum): miaA, tRNA dimethylallyltransferase (A3DDI1; by sequence model)
- Acholeplasma laidlawii (strain PG-8A): miaA, tRNA dimethylallyltransferase (A9NGL4; by sequence model)
- Acidiphilium cryptum (strain JF-5): miaA, tRNA dimethylallyltransferase (A5G2E2; by sequence model)
- Acidithiobacillus ferrooxidans (strain ATCC 23270 / DSM 14882 / CIP 104768 / NCIMB 8455) (Ferrobacillus ferrooxidans (strain ATCC 23270)): miaA, tRNA dimethylallyltransferase (B7JC25; by sequence model)
- Acidithiobacillus ferrooxidans (strain ATCC 53993 / BNL-5-31) (Leptospirillum ferrooxidans (ATCC 53993)): miaA, tRNA dimethylallyltransferase (B5EJE8; by sequence model)
- Acidothermus cellulolyticus (strain ATCC 43068 / DSM 8971 / 11B): miaA, tRNA dimethylallyltransferase (A0LUZ6; by sequence model)
- Acidovorax ebreus (strain TPSY) (Diaphorobacter sp. (strain TPSY)): miaA, tRNA dimethylallyltransferase (B9MCW1; by sequence model)
- Acidovorax sp. (strain JS42): miaA, tRNA dimethylallyltransferase (A1WAG1; by sequence model)
- Acinetobacter baumannii (strain AB0057): miaA, tRNA dimethylallyltransferase (B7IAP6; by sequence model)
- Acinetobacter baumannii (strain AB307-0294): miaA, tRNA dimethylallyltransferase (B7H141; by sequence model)
- Acinetobacter baumannii (strain ACICU): miaA, tRNA dimethylallyltransferase (B2HTT5; by sequence model)
- Acinetobacter baumannii (strain ATCC 17978 / DSM 105126 / CIP 53.77 / LMG 1025 / NCDC KC755 / 5377): miaA, tRNA dimethylallyltransferase (A3M6J6; by sequence model)
- Acinetobacter baumannii (strain AYE): miaA, tRNA dimethylallyltransferase (B0V7B1; by sequence model)
- Acinetobacter baumannii (strain SDF): miaA, tRNA dimethylallyltransferase (B0VM64; by sequence model)
- Acinetobacter baylyi (strain ATCC 33305 / BD413 / ADP1): miaA, tRNA dimethylallyltransferase (Q6F9W1; by sequence model)
- Actinobacillus pleuropneumoniae serotype 3 (strain JL03): miaA, tRNA dimethylallyltransferase (B0BTY5; by sequence model)
- Actinobacillus pleuropneumoniae serotype 5b (strain L20): miaA, tRNA dimethylallyltransferase (A3N3P8; by sequence model)
- Actinobacillus pleuropneumoniae serotype 7 (strain AP76): miaA, tRNA dimethylallyltransferase (B3H330; by sequence model)
- Actinobacillus succinogenes (strain ATCC 55618 / DSM 22257 / CCUG 43843 / 130Z): miaA, tRNA dimethylallyltransferase (A6VN09; by sequence model)
- Aeromonas hydrophila subsp. hydrophila (strain ATCC 7966 / DSM 30187 / BCRC 13018 / CCUG 14551 / JCM 1027 / KCTC 2358 / NCIMB 9240 / NCTC 8049): miaA, tRNA dimethylallyltransferase (A0KGS0; by sequence model)
- Aeromonas salmonicida (strain A449): miaA, tRNA dimethylallyltransferase (A4SR26; by sequence model)
- Afipia carboxidovorans (strain ATCC 49405 / DSM 1227 / KCTC 32145 / OM5) (Oligotropha carboxidovorans): miaA, tRNA dimethylallyltransferase (B6JB74; by sequence model)
- Agrobacterium fabrum (strain C58 / ATCC 33970) (Agrobacterium tumefaciens (strain C58)): miaA, tRNA dimethylallyltransferase (P0A3Q5; by sequence model)
- Agrobacterium tumefaciens: miaA, tRNA dimethylallyltransferase (P0A3Q6; by sequence model)
- Akkermansia muciniphila (strain ATCC BAA-835 / DSM 22959 / JCM 33894 / BCRC 81048 / CCUG 64013 / CIP 107961 / Muc): miaA, tRNA dimethylallyltransferase (B2UPK2; by sequence model)
- Albidiferax ferrireducens (strain ATCC BAA-621 / DSM 15236 / T118) (Rhodoferax ferrireducens): miaA, tRNA dimethylallyltransferase (Q21Y86; by sequence model)
- Alcanivorax borkumensis (strain ATCC 700651 / DSM 11573 / NCIMB 13689 / SK2): miaA, tRNA dimethylallyltransferase (Q0VME6; by sequence model)
- Aliarcobacter butzleri (strain RM4018) (Arcobacter butzleri): miaA, tRNA dimethylallyltransferase (A8ER62; by sequence model)
- Aliivibrio fischeri (strain ATCC 700601 / ES114) (Vibrio fischeri): miaA, tRNA dimethylallyltransferase (Q5E2C7; by sequence model)
- Aliivibrio fischeri (strain MJ11) (Vibrio fischeri): miaA, tRNA dimethylallyltransferase (B5FBR5; by sequence model)
- Aliivibrio salmonicida (strain LFI1238) (Vibrio salmonicida (strain LFI1238)): miaA, tRNA dimethylallyltransferase (B6EMQ8; by sequence model)
- Alkalilimnicola ehrlichii (strain ATCC BAA-1101 / DSM 17681 / MLHE-1): miaA, tRNA dimethylallyltransferase (Q0AB61; by sequence model)
- Alkaliphilus metalliredigens (strain QYMF): miaA, tRNA dimethylallyltransferase (A6TR77; by sequence model)
- Alkaliphilus oremlandii (strain OhILAs) (Clostridium oremlandii (strain OhILAs)): miaA, tRNA dimethylallyltransferase (A8MFD2; by sequence model)
- Amoebophilus asiaticus (strain 5a2): miaA, tRNA dimethylallyltransferase (B3ES47; by sequence model)
- Anaeromyxobacter dehalogenans (strain 2CP-C): miaA, tRNA dimethylallyltransferase (Q2II09; by sequence model)
- Anaeromyxobacter dehalogenans (strain ATCC BAA-258 / DSM 21875 / 2CP-1): miaA, tRNA dimethylallyltransferase (B8JBF4; by sequence model)
- Anaeromyxobacter sp. (strain Fw109-5): miaA, tRNA dimethylallyltransferase (A7HCR8; by sequence model)
- Anaeromyxobacter sp. (strain K): miaA, tRNA dimethylallyltransferase (B4UEL1; by sequence model)
- Anaplasma marginale (strain Florida): miaA, tRNA dimethylallyltransferase (B9KIU4; by sequence model)
- Anaplasma marginale (strain St. Maries): miaA, tRNA dimethylallyltransferase (Q5PAI0; by sequence model)
- Anaplasma phagocytophilum (strain HZ): miaA, tRNA dimethylallyltransferase (Q2GKR7; by sequence model)
- Anoxybacillus flavithermus (strain DSM 21510 / WK1): miaA, tRNA dimethylallyltransferase (B7GIA2; by sequence model)
- Aquifex aeolicus (strain VF5): miaA, tRNA dimethylallyltransferase (O67162; by sequence model)
- Aromatoleum aromaticum (strain DSM 19018 / LMG 30748 / EbN1) (Azoarcus sp. (strain EbN1)): miaA, tRNA dimethylallyltransferase (Q5NXR4; by sequence model)
- Arthrobacter sp. (strain FB24): miaA, tRNA dimethylallyltransferase (A0JUY7; by sequence model)
- Aster yellows witches'-broom phytoplasma (strain AYWB): miaA, tRNA dimethylallyltransferase (Q2NJ30; by sequence model)
- Azoarcus olearius: miaA, tRNA dimethylallyltransferase (A1KA92; by sequence model)
- Azobacteroides pseudotrichonymphae genomovar. CFP2: miaA1, tRNA dimethylallyltransferase 1 (B6YQT8; by sequence model); miaA2, tRNA dimethylallyltransferase 2 (B6YRM5; by sequence model)
- Azorhizobium caulinodans (strain ATCC 43989 / DSM 5975 / JCM 20966 / LMG 6465 / NBRC 14845 / NCIMB 13405 / ORS 571): miaA, tRNA dimethylallyltransferase (A8IAX3; by sequence model)
- Azotobacter vinelandii (strain DJ / ATCC BAA-1303): miaA, tRNA dimethylallyltransferase (C1DLQ1; by sequence model)
- Bacillus anthracis: miaA, tRNA dimethylallyltransferase (Q81JG8; by sequence model)
- Bacillus anthracis (strain A0248): miaA, tRNA dimethylallyltransferase (C3P4Y4; by sequence model)
- Bacillus anthracis (strain CDC 684 / NRRL 3495): miaA, tRNA dimethylallyltransferase (C3L886; by sequence model)
- Bacillus cereus (strain 03BB102): miaA, tRNA dimethylallyltransferase (C1ENE7; by sequence model)
- Bacillus cereus (strain AH187): miaA, tRNA dimethylallyltransferase (B7HKR9; by sequence model)
- Bacillus cereus (strain AH820): miaA, tRNA dimethylallyltransferase (B7JIE1; by sequence model)
- Bacillus cereus (strain ATCC 10987 / NRS 248): miaA, tRNA dimethylallyltransferase (Q733B9; by sequence model)
- Bacillus cereus (strain ATCC 14579 / DSM 31 / CCUG 7414 / JCM 2152 / NBRC 15305 / NCIMB 9373 / NCTC 2599 / NRRL B-3711): miaA, tRNA dimethylallyltransferase (Q812Y4; by sequence model)
- Bacillus cereus (strain B4264): miaA, tRNA dimethylallyltransferase (B7HCI3; by sequence model)
- Bacillus cereus (strain G9842): miaA, tRNA dimethylallyltransferase (B7ISQ9; by sequence model)
- Bacillus cereus (strain Q1): miaA, tRNA dimethylallyltransferase (B9IUM7; by sequence model)
- Bacillus cereus (strain ZK / E33L): miaA, tRNA dimethylallyltransferase (Q636W2; by sequence model)
- Bacillus cytotoxicus (strain DSM 22905 / CIP 110041 / 391-98 / NVH 391-98): miaA, tRNA dimethylallyltransferase (A7GR71; by sequence model)
- Bacillus licheniformis (strain ATCC 14580 / DSM 13 / JCM 2505 / CCUG 7422 / NBRC 12200 / NCIMB 9375 / NCTC 10341 / NRRL NRS-1264 / Gibson 46): miaA, tRNA dimethylallyltransferase (Q65JA9; by sequence model)
- Bacillus mycoides (strain KBAB4) (Bacillus weihenstephanensis): miaA, tRNA dimethylallyltransferase (A9VR03; by sequence model)
- Bacillus pumilus (strain SAFR-032): miaA, tRNA dimethylallyltransferase (A8FDI9; by sequence model)
- Bacillus subtilis (strain 168): miaA, tRNA dimethylallyltransferase (O31795; by sequence model)
- Bacillus thuringiensis (strain Al Hakam): miaA, tRNA dimethylallyltransferase (A0RH88; by sequence model)
- Bacillus thuringiensis subsp. konkukian (strain 97-27): miaA, tRNA dimethylallyltransferase (Q6HF97; by sequence model)
- Bacillus velezensis (strain DSM 23117 / BGSC 10A6 / LMG 26770 / FZB42) (Bacillus amyloliquefaciens subsp. plantarum): miaA, tRNA dimethylallyltransferase (A7Z500; by sequence model)
- Bacteroides fragilis (strain ATCC 25285 / DSM 2151 / CCUG 4856 / JCM 11019 / LMG 10263 / NCTC 9343 / Onslow / VPI 2553 / EN-2): miaA2, tRNA dimethylallyltransferase 2 (Q5LGQ7; by sequence model); miaA1, tRNA dimethylallyltransferase 1 (Q5LH18; by sequence model)
- Bacteroides fragilis (strain YCH46): miaA2, tRNA dimethylallyltransferase 2 (Q64XK5; by sequence model); miaA1, tRNA dimethylallyltransferase 1 (Q64XX2; by sequence model)
- Bacteroides thetaiotaomicron (strain ATCC 29148 / DSM 2079 / JCM 5827 / CCUG 10774 / NCTC 10582 / VPI-5482 / E50): miaA2, tRNA dimethylallyltransferase 2 (Q89ZQ3; by sequence model); miaA1, tRNA dimethylallyltransferase 1 (Q8A018; by sequence model)
- Bartonella henselae (strain ATCC 49882 / DSM 28221 / CCUG 30454 / Houston 1) (Rochalimaea henselae): miaA, tRNA dimethylallyltransferase (Q6G2T3; by sequence model)
- Bartonella quintana (strain Toulouse) (Rochalimaea quintana): miaA, tRNA dimethylallyltransferase (Q6FZ96; by sequence model)
- Bartonella tribocorum (strain DSM 28219 / CCUG 45778 / CIP 105476 / IBS 506): miaA, tRNA dimethylallyltransferase (A9IW77; by sequence model)
- Baumannia cicadellinicola subsp. Homalodisca coagulata: miaA, tRNA dimethylallyltransferase (Q1LSQ3; by sequence model)
- Bdellovibrio bacteriovorus (strain ATCC 15356 / DSM 50701 / NCIMB 9529 / HD100): miaA, tRNA dimethylallyltransferase (Q6MMQ9; by sequence model)
- Beijerinckia indica subsp. indica (strain ATCC 9039 / DSM 1715 / NCIMB 8712): miaA, tRNA dimethylallyltransferase (B2IKE2; by sequence model)
- Bifidobacterium adolescentis (strain ATCC 15703 / DSM 20083 / NCTC 11814 / E194a): miaA, tRNA dimethylallyltransferase (A1A279; by sequence model)
- Bifidobacterium animalis subsp. lactis (strain AD011): miaA, tRNA dimethylallyltransferase (B8DT91; by sequence model)
- Bifidobacterium longum (strain DJO10A): miaA, tRNA dimethylallyltransferase (B3DR79; by sequence model)
- Bifidobacterium longum (strain NCC 2705): miaA, tRNA dimethylallyltransferase (Q8CY49; by sequence model)
- Bifidobacterium longum subsp. infantis (strain ATCC 15697 / DSM 20088 / JCM 1222 / NCTC 11817 / S12): miaA, tRNA dimethylallyltransferase (B7GQG1; by sequence model)
- Blochmanniella floridana: miaA, tRNA dimethylallyltransferase (Q7U347; by sequence model)
- Blochmanniella pennsylvanica (strain BPEN): miaA, tRNA dimethylallyltransferase (Q493W0; by sequence model)
- Bordetella avium (strain 197N): miaA, tRNA dimethylallyltransferase (Q2KX23; by sequence model)
- Bordetella bronchiseptica (strain ATCC BAA-588 / NCTC 13252 / RB50) (Alcaligenes bronchisepticus): miaA, tRNA dimethylallyltransferase (Q7U383; by sequence model)
- Bordetella parapertussis (strain 12822 / ATCC BAA-587 / NCTC 13253): miaA, tRNA dimethylallyltransferase (Q7U372; by sequence model)
- Bordetella pertussis (strain Tohama I / ATCC BAA-589 / NCTC 13251): miaA, tRNA dimethylallyltransferase (Q7U366; by sequence model)
- Bordetella petrii (strain ATCC BAA-461 / DSM 12804 / CCUG 43448 / CIP 107267 / Se-1111R): miaA, tRNA dimethylallyltransferase (A9I7X7; by sequence model)
- Borrelia duttonii (strain Ly): miaA, tRNA dimethylallyltransferase (B5RN19; by sequence model)
- Borrelia garinii subsp. bavariensis (strain ATCC BAA-2496 / DSM 23469 / PBi) (Borreliella bavariensis): miaA, tRNA dimethylallyltransferase (Q65ZV3; by sequence model)
- Borrelia hermsii (strain HS1 / DAH): miaA, tRNA dimethylallyltransferase (B2S1G5; by sequence model)
- Borrelia recurrentis (strain A1): miaA, tRNA dimethylallyltransferase (B5RQF8; by sequence model)
- Borrelia turicatae (strain 91E135): miaA, tRNA dimethylallyltransferase (A1R0P6; by sequence model)
- Borreliella afzelii (strain PKo) (Borrelia afzelii): miaA, tRNA dimethylallyltransferase (Q0SM30; by sequence model)
- Borreliella burgdorferi (strain ATCC 35210 / DSM 4680 / CIP 102532 / B31) (Borrelia burgdorferi): miaA, tRNA dimethylallyltransferase (O51761; by sequence model)
- Borreliella burgdorferi (strain ZS7) (Borrelia burgdorferi): miaA, tRNA dimethylallyltransferase (B7J0R6; by sequence model)
- Bradyrhizobium diazoefficiens (strain JCM 10833 / BCRC 13528 / IAM 13628 / NBRC 14792 / USDA 110): miaA, tRNA dimethylallyltransferase (Q89G43; by sequence model)
- Bradyrhizobium sp. (strain BTAi1 / ATCC BAA-1182): miaA, tRNA dimethylallyltransferase (A5EPC1; by sequence model)
- Bradyrhizobium sp. (strain ORS 278): miaA, tRNA dimethylallyltransferase (A4YZB3; by sequence model)
- Brucella abortus (strain 2308): miaA, tRNA dimethylallyltransferase (Q2YS31; by sequence model)
- Brucella abortus (strain S19): miaA, tRNA dimethylallyltransferase (B2S6L5; by sequence model)
- Brucella abortus biovar 1 (strain 9-941): miaA, tRNA dimethylallyltransferase (Q57CB7; by sequence model)
- Brucella anthropi (strain ATCC 49188 / DSM 6882 / CCUG 24695 / JCM 21032 / LMG 3331 / NBRC 15819 / NCTC 12168 / Alc 37) (Ochrobactrum anthropi): miaA, tRNA dimethylallyltransferase (A6WZW3; by sequence model)
- Brucella canis (strain ATCC 23365 / NCTC 10854 / RM-666): miaA, tRNA dimethylallyltransferase (A9M648; by sequence model)
- Brucella melitensis biotype 1 (strain ATCC 23456 / CCUG 17765 / NCTC 10094 / 16M): miaA, tRNA dimethylallyltransferase (Q8YI29; by sequence model)
- Brucella melitensis biotype 2 (strain ATCC 23457): miaA, tRNA dimethylallyltransferase (C0RE30; by sequence model)
- Brucella ovis (strain ATCC 25840 / 63/290 / NCTC 10512): miaA, tRNA dimethylallyltransferase (A5VRD9; by sequence model)
- Brucella suis (strain ATCC 23445 / NCTC 10510): miaA, tRNA dimethylallyltransferase (B0CHH8; by sequence model)
- Brucella suis biovar 1 (strain 1330): miaA, tRNA dimethylallyltransferase (Q8CY40; by sequence model)
- Buchnera aphidicola subsp. Acyrthosiphon pisum (strain 5A): miaA, tRNA dimethylallyltransferase (B8D8D3; by sequence model)
- Buchnera aphidicola subsp. Acyrthosiphon pisum (strain APS) (Acyrthosiphon pisum symbiotic bacterium): miaA, tRNA dimethylallyltransferase (P57632; by sequence model)
- Buchnera aphidicola subsp. Acyrthosiphon pisum (strain Tuc7): miaA, tRNA dimethylallyltransferase (B8D890; by sequence model)
- Buchnera aphidicola subsp. Baizongia pistaciae (strain Bp): miaA, tRNA dimethylallyltransferase (P59507; by sequence model)
- Buchnera aphidicola subsp. Cinara cedri (strain Cc): miaA, tRNA dimethylallyltransferase (Q056X7; by sequence model)
- Burkholderia ambifaria (strain ATCC BAA-244 / DSM 16087 / CCUG 44356 / LMG 19182 / AMMD) (Burkholderia cepacia (strain AMMD)): miaA, tRNA dimethylallyltransferase (Q0BI05; by sequence model)
- Burkholderia ambifaria (strain MC40-6): miaA, tRNA dimethylallyltransferase (B1YTV7; by sequence model)
- Burkholderia cenocepacia (strain ATCC BAA-245 / DSM 16553 / LMG 16656 / NCTC 13227 / J2315 / CF5610) (Burkholderia cepacia (strain J2315)): miaA, tRNA dimethylallyltransferase (B4EDH3; by sequence model)
- Burkholderia cenocepacia (strain HI2424): miaA, tRNA dimethylallyltransferase (A0K4U0; by sequence model)
- Burkholderia lata (strain ATCC 17760 / DSM 23089 / LMG 22485 / NCIMB 9086 / R18194 / 383): miaA, tRNA dimethylallyltransferase (Q39JB5; by sequence model)
- Burkholderia mallei (strain ATCC 23344): miaA, tRNA dimethylallyltransferase (Q62HE6; by sequence model)
- Burkholderia mallei (strain NCTC 10229): miaA, tRNA dimethylallyltransferase (A2S552; by sequence model)
- Burkholderia mallei (strain NCTC 10247): miaA, tRNA dimethylallyltransferase (A3MN86; by sequence model)
- Burkholderia mallei (strain SAVP1): miaA, tRNA dimethylallyltransferase (A1V0V9; by sequence model)
- Burkholderia multivorans (strain ATCC 17616 / 249): miaA, tRNA dimethylallyltransferase (A9AGA7; by sequence model)
- Burkholderia orbicola (strain AU 1054): miaA, tRNA dimethylallyltransferase (Q1BYW1; by sequence model)
- Burkholderia orbicola (strain MC0-3): miaA, tRNA dimethylallyltransferase (B1JW31; by sequence model)
- Burkholderia pseudomallei (strain 1106a): miaA, tRNA dimethylallyltransferase (A3NYW4; by sequence model)
- Burkholderia pseudomallei (strain 1710b): miaA, tRNA dimethylallyltransferase (Q3JP23; by sequence model)
- Burkholderia pseudomallei (strain 668): miaA, tRNA dimethylallyltransferase (A3ND55; by sequence model)
- Burkholderia pseudomallei (strain K96243): miaA, tRNA dimethylallyltransferase (Q63R58; by sequence model)
- Burkholderia thailandensis (strain ATCC 700388 / DSM 13276 / CCUG 48851 / CIP 106301 / E264): miaA, tRNA dimethylallyltransferase (Q2SYY3; by sequence model)
- Burkholderia vietnamiensis (strain G4 / LMG 22486) (Burkholderia cepacia (strain R1808)): miaA, tRNA dimethylallyltransferase (A4JBT2; by sequence model)
- Caldanaerobacter subterraneus subsp. tengcongensis (strain DSM 15242 / JCM 11007 / NBRC 100824 / MB4) (Thermoanaerobacter tengcongensis): miaA, tRNA dimethylallyltransferase (Q8R5S5; by sequence model)
- Caldicellulosiruptor bescii (strain ATCC BAA-1888 / DSM 6725 / KCTC 15123 / Z-1320) (Anaerocellum thermophilum): miaA, tRNA dimethylallyltransferase (B9MJT8; by sequence model)
- Caldicellulosiruptor saccharolyticus (strain ATCC 43494 / DSM 8903 / Tp8T 6331): miaA, tRNA dimethylallyltransferase (A4XL45; by sequence model)
- Campylobacter concisus (strain 13826): miaA, tRNA dimethylallyltransferase (A7ZB92; by sequence model)
- Campylobacter curvus (strain 525.92): miaA, tRNA dimethylallyltransferase (A7GW99; by sequence model)
- Campylobacter fetus subsp. fetus (strain 82-40): miaA, tRNA dimethylallyltransferase (A0RMI8; by sequence model)
- Campylobacter hominis (strain ATCC BAA-381 / DSM 21671 / CCUG 45161 / LMG 19568 / NCTC 13146 / CH001A): miaA, tRNA dimethylallyltransferase (A7I444; by sequence model)
- Campylobacter jejuni (strain RM1221): miaA, tRNA dimethylallyltransferase (Q5HX00; by sequence model)
- Campylobacter jejuni subsp. doylei (strain ATCC BAA-1458 / RM4099 / 269.97): miaA, tRNA dimethylallyltransferase (A7H1P3; by sequence model)
- Campylobacter jejuni subsp. jejuni serotype O:2 (strain ATCC 700819 / NCTC 11168): miaA, tRNA dimethylallyltransferase (Q9PIW2; by sequence model)
- Campylobacter jejuni subsp. jejuni serotype O:23/36 (strain 81-176): miaA, tRNA dimethylallyltransferase (A1VXP9; by sequence model)
- Campylobacter jejuni subsp. jejuni serotype O:6 (strain 81116 / NCTC 11828): miaA, tRNA dimethylallyltransferase (A8FJX4; by sequence model)
- Campylobacter lari (strain RM2100 / D67 / ATCC BAA-1060): miaA, tRNA dimethylallyltransferase (B9KDV7; by sequence model)
- Carboxydothermus hydrogenoformans (strain ATCC BAA-161 / DSM 6008 / Z-2901): miaA, tRNA dimethylallyltransferase (Q3ACA8; by sequence model)
- Caulobacter sp. (strain K31): miaA, tRNA dimethylallyltransferase (B0T4U9; by sequence model)
- Caulobacter vibrioides (strain ATCC 19089 / CIP 103742 / CB 15) (Caulobacter crescentus): miaA, tRNA dimethylallyltransferase (Q9A6J5; by sequence model)
- Caulobacter vibrioides (strain NA1000 / CB15N) (Caulobacter crescentus): miaA, tRNA dimethylallyltransferase (B8GXU1; by sequence model)
- Cellvibrio japonicus (strain Ueda107) (Pseudomonas fluorescens subsp. cellulosa): miaA, tRNA dimethylallyltransferase (B3PDC2; by sequence model)
- Cereibacter sphaeroides (strain ATCC 17023 / DSM 158 / JCM 6121 / CCUG 31486 / LMG 2827 / NBRC 12203 / NCIMB 8253 / ATH 2.4.1.) (Rhodobacter sphaeroides): miaA, tRNA dimethylallyltransferase (Q3J2X6; by sequence model)
- Cereibacter sphaeroides (strain ATCC 17025 / ATH 2.4.3) (Rhodobacter sphaeroides): miaA, tRNA dimethylallyltransferase (A4WUI0; by sequence model)
- Cereibacter sphaeroides (strain ATCC 17029 / ATH 2.4.9) (Rhodobacter sphaeroides): miaA, tRNA dimethylallyltransferase (A3PJF5; by sequence model)
- Cereibacter sphaeroides (strain KD131 / KCTC 12085) (Rhodobacter sphaeroides): miaA, tRNA dimethylallyltransferase (B9KRT8; by sequence model)
- Chelativorans sp. (strain BNC1): miaA, tRNA dimethylallyltransferase (Q11HI8; by sequence model)
- Chlamydia abortus (strain DSM 27085 / S26/3) (Chlamydophila abortus): miaA, tRNA dimethylallyltransferase (Q5L530; by sequence model)
- Chlamydia caviae (strain ATCC VR-813 / DSM 19441 / 03DC25 / GPIC) (Chlamydophila caviae): miaA, tRNA dimethylallyltransferase (Q820E1; by sequence model)
- Chlamydia felis (strain Fe/C-56) (Chlamydophila felis): miaA, tRNA dimethylallyltransferase (Q255V8; by sequence model)
- Chlamydia muridarum (strain MoPn / Nigg): miaA, tRNA dimethylallyltransferase (Q9PLF7; by sequence model)
- Chlamydia pneumoniae (Chlamydophila pneumoniae): miaA, tRNA dimethylallyltransferase (Q9Z6Z6; by sequence model)
- Chlamydia trachomatis serovar A (strain ATCC VR-571B / DSM 19440 / HAR-13): miaA, tRNA dimethylallyltransferase (Q3KKS6; by sequence model)
- Chlamydia trachomatis serovar D (strain ATCC VR-885 / DSM 19411 / UW-3/Cx): miaA, tRNA dimethylallyltransferase (O84771; by sequence model)
- Chlamydia trachomatis serovar L2 (strain ATCC VR-902B / DSM 19102 / 434/Bu): miaA, tRNA dimethylallyltransferase (B0B8Z2; by sequence model)
- Chlamydia trachomatis serovar L2b (strain UCH-1/proctitis): miaA, tRNA dimethylallyltransferase (B0BAM1; by sequence model)
- Chlorobaculum parvum (strain DSM 263 / NCIMB 8327) (Chlorobium vibrioforme subsp. thiosulfatophilum): miaA, tRNA dimethylallyltransferase (B3QNZ0; by sequence model)
- Chlorobaculum tepidum (strain ATCC 49652 / DSM 12025 / NBRC 103806 / TLS) (Chlorobium tepidum): miaA, tRNA dimethylallyltransferase (Q8KDS2; by sequence model)
- Chlorobium chlorochromatii (strain CaD3): miaA, tRNA dimethylallyltransferase (Q3AQS3; by sequence model)
- Chlorobium limicola (strain DSM 245 / NBRC 103803 / 6330): miaA, tRNA dimethylallyltransferase (B3EIU4; by sequence model)
- Chlorobium luteolum (strain DSM 273 / BCRC 81028 / 2530) (Pelodictyon luteolum): miaA, tRNA dimethylallyltransferase (Q3B3N9; by sequence model)
- Chlorobium phaeobacteroides (strain BS1): miaA, tRNA dimethylallyltransferase (B3EQM3; by sequence model)
- Chlorobium phaeobacteroides (strain DSM 266 / SMG 266 / 2430): miaA, tRNA dimethylallyltransferase (A1BFE5; by sequence model)
- Chlorobium phaeovibrioides (strain DSM 265 / 1930) (Prosthecochloris vibrioformis (strain DSM 265)): miaA, tRNA dimethylallyltransferase (A4SE82; by sequence model)
- Chloroflexus aggregans (strain MD-66 / DSM 9485): miaA, tRNA dimethylallyltransferase (B8G9R5; by sequence model)
- Chloroflexus aurantiacus (strain ATCC 29364 / DSM 637 / Y-400-fl): miaA, tRNA dimethylallyltransferase (B9LI82; by sequence model)
- Chloroflexus aurantiacus (strain ATCC 29366 / DSM 635 / J-10-fl): miaA, tRNA dimethylallyltransferase (A9WDJ6; by sequence model)
- Chloroherpeton thalassium (strain ATCC 35110 / GB-78): miaA, tRNA dimethylallyltransferase (B3QUD7; by sequence model)
- Christiangramia forsetii (strain DSM 17595 / CGMCC 1.15422 / KT0803) (Gramella forsetii): miaA, tRNA dimethylallyltransferase (A0LZ43; by sequence model)
- Chromobacterium violaceum (strain ATCC 12472 / DSM 30191 / JCM 1249 / CCUG 213 / NBRC 12614 / NCIMB 9131 / NCTC 9757 / MK): miaA, tRNA dimethylallyltransferase (Q7MBE2; by sequence model)
- Chromohalobacter israelensis (strain ATCC BAA-138 / DSM 3043 / CIP 106854 / NCIMB 13768 / 1H11) (Chromohalobacter salexigens): miaA, tRNA dimethylallyltransferase (Q1QY27; by sequence model)
- Citrifermentans bemidjiense (strain ATCC BAA-1014 / DSM 16622 / JCM 12645 / Bem) (Geobacter bemidjiensis): miaA2, tRNA dimethylallyltransferase 2 (B5E9C1; by sequence model); miaA1, tRNA dimethylallyltransferase 1 (B5EGD5; by sequence model)
- Citrobacter koseri (strain ATCC BAA-895 / CDC 4225-83 / SGSC4696): miaA, tRNA dimethylallyltransferase (A8AMN0; by sequence model)
- Clavibacter michiganensis subsp. michiganensis (strain NCPPB 382): miaA, tRNA dimethylallyltransferase (A5CSL4; by sequence model)
- Clavibacter sepedonicus (Clavibacter michiganensis subsp. sepedonicus): miaA, tRNA dimethylallyltransferase (B0RGZ2; by sequence model)
- Clostridioides difficile (strain 630) (Peptoclostridium difficile): miaA, tRNA dimethylallyltransferase (Q187T5; by sequence model)
- Clostridium acetobutylicum (strain ATCC 824 / DSM 792 / JCM 1419 / IAM 19013 / LMG 5710 / NBRC 13948 / NRRL B-527 / VKM B-1787 / 2291 / W): miaA, tRNA dimethylallyltransferase (Q97I21; by sequence model)
- Clostridium beijerinckii (strain ATCC 51743 / NCIMB 8052) (Clostridium acetobutylicum): miaA, tRNA dimethylallyltransferase (A6LWJ0; by sequence model)
- Clostridium botulinum (strain 657 / Type Ba4): miaA, tRNA dimethylallyltransferase (C3KX33; by sequence model)
- Clostridium botulinum (strain ATCC 19397 / Type A): miaA, tRNA dimethylallyltransferase (A7FUK8; by sequence model)
- Clostridium botulinum (strain Alaska E43 / Type E3): miaA, tRNA dimethylallyltransferase (B2V267; by sequence model)
- Clostridium botulinum (strain Eklund 17B / Type B): miaA, tRNA dimethylallyltransferase (B2TIB7; by sequence model)
- Clostridium botulinum (strain Hall / ATCC 3502 / NCTC 13319 / Type A): miaA, tRNA dimethylallyltransferase (A5I2S0; by sequence model)
- Clostridium botulinum (strain Kyoto / Type A2): miaA, tRNA dimethylallyltransferase (C1FNT7; by sequence model)
- Clostridium botulinum (strain Langeland / NCTC 10281 / Type F): miaA, tRNA dimethylallyltransferase (A7GE43; by sequence model)
- Clostridium botulinum (strain Loch Maree / Type A3): miaA, tRNA dimethylallyltransferase (B1KSA1; by sequence model)
- Clostridium botulinum (strain Okra / Type B1): miaA, tRNA dimethylallyltransferase (B1IM66; by sequence model)
- Clostridium kluyveri (strain ATCC 8527 / DSM 555 / NBRC 12016 / NCIMB 10680 / K1): miaA, tRNA dimethylallyltransferase (A5N8I7; by sequence model)
- Clostridium kluyveri (strain NBRC 12016): miaA, tRNA dimethylallyltransferase (B9E1Z2; by sequence model)
- Clostridium novyi (strain NT): miaA, tRNA dimethylallyltransferase (A0Q0M8; by sequence model)
- Clostridium perfringens (strain 13 / Type A): miaA, tRNA dimethylallyltransferase (Q8XL85; by sequence model)
- Clostridium perfringens (strain ATCC 13124 / DSM 756 / JCM 1290 / NCIMB 6125 / NCTC 8237 / Type A): miaA, tRNA dimethylallyltransferase (Q0TRD4; by sequence model)
- Clostridium perfringens (strain SM101 / Type A): miaA, tRNA dimethylallyltransferase (Q0STR2; by sequence model)
- Clostridium tetani (strain Massachusetts / E88): miaA, tRNA dimethylallyltransferase (Q895H4; by sequence model)
- Colwellia psychrerythraea (strain 34H / ATCC BAA-681) (Vibrio psychroerythus): miaA, tRNA dimethylallyltransferase (Q48A23; by sequence model)
- Coprothermobacter proteolyticus (strain ATCC 35245 / DSM 5265 / OCM 4 / BT): miaA, tRNA dimethylallyltransferase (B5Y8R8; by sequence model)
- Corynebacterium diphtheriae (strain ATCC 700971 / NCTC 13129 / Biotype gravis): miaA, tRNA dimethylallyltransferase (Q6NGR5; by sequence model)
- Corynebacterium efficiens (strain DSM 44549 / YS-314 / AJ 12310 / JCM 11189 / NBRC 100395): miaA, tRNA dimethylallyltransferase (Q8FPE0; by sequence model)
- Corynebacterium glutamicum (strain ATCC 13032 / DSM 20300 / JCM 1318 / BCRC 11384 / CCUG 27702 / LMG 3730 / NBRC 12168 / NCIMB 10025 / NRRL B-2784 / 534): miaA, tRNA dimethylallyltransferase (Q8NP72; by sequence model)
- Corynebacterium glutamicum (strain R): miaA, tRNA dimethylallyltransferase (A4QEV2; by sequence model)
- Corynebacterium jeikeium (strain K411): miaA, tRNA dimethylallyltransferase (Q4JV82; by sequence model)
- Corynebacterium urealyticum (strain ATCC 43042 / DSM 7109): miaA, tRNA dimethylallyltransferase (B1VDE1; by sequence model)
- Coxiella burnetii (strain CbuG_Q212) (Coxiella burnetii (strain Q212)): miaA, tRNA dimethylallyltransferase (B6J017; by sequence model)
- Coxiella burnetii (strain CbuK_Q154) (Coxiella burnetii (strain Q154)): miaA, tRNA dimethylallyltransferase (B6J7C0; by sequence model)
- Coxiella burnetii (strain Dugway 5J108-111): miaA, tRNA dimethylallyltransferase (A9KE31; by sequence model)
- Coxiella burnetii (strain RSA 331 / Henzerling II): miaA, tRNA dimethylallyltransferase (A9NCK4; by sequence model)
- Coxiella burnetii (strain RSA 493 / Nine Mile phase I): miaA, tRNA dimethylallyltransferase (Q820W3; by sequence model)
- Crocosphaera subtropica (strain ATCC 51142 / BH68) (Cyanothece sp. (strain ATCC 51142)): miaA, tRNA dimethylallyltransferase (B1X0D2; by sequence model)
- Cronobacter sakazakii (strain ATCC BAA-894) (Enterobacter sakazakii): miaA, tRNA dimethylallyltransferase (A7MM88; by sequence model)
- Cupriavidus metallidurans (strain ATCC 43123 / DSM 2839 / NBRC 102507 / CH34) (Ralstonia metallidurans): miaA, tRNA dimethylallyltransferase (Q1LJ94; by sequence model)
- Cupriavidus necator (strain ATCC 17699 / DSM 428 / KCTC 22496 / NCIMB 10442 / H16 / Stanier 337) (Ralstonia eutropha): miaA, tRNA dimethylallyltransferase (Q0K776; by sequence model)
- Cupriavidus pinatubonensis (strain JMP 134 / LMG 1197) (Cupriavidus necator (strain JMP 134)): miaA, tRNA dimethylallyltransferase (Q46XK2; by sequence model)
- Cupriavidus taiwanensis (strain DSM 17343 / BCRC 17206 / CCUG 44338 / CIP 107171 / LMG 19424 / R1) (Ralstonia taiwanensis (strain LMG 19424)): miaA, tRNA dimethylallyltransferase (B3R6B8; by sequence model)
- Cutibacterium acnes (strain DSM 16379 / KPA171202) (Propionibacterium acnes): miaA, tRNA dimethylallyltransferase (Q6A8Z5; by sequence model)
- Cyanothece sp. (strain PCC 7425 / ATCC 29141): miaA, tRNA dimethylallyltransferase (B8HLW6; by sequence model)
- Cytophaga hutchinsonii (strain ATCC 33406 / DSM 1761 / CIP 103989 / NBRC 15051 / NCIMB 9469 / D465): miaA, tRNA dimethylallyltransferase (Q11RE0; by sequence model)
- Dechloromonas aromatica (strain RCB): miaA, tRNA dimethylallyltransferase (Q47B80; by sequence model)
- Dehalococcoides mccartyi (strain ATCC BAA-2100 / JCM 16839 / KCTC 5957 / BAV1): miaA, tRNA dimethylallyltransferase (A5FRB5; by sequence model)
- Dehalococcoides mccartyi (strain ATCC BAA-2266 / KCTC 15142 / 195) (Dehalococcoides ethenogenes (strain 195)): miaA, tRNA dimethylallyltransferase (Q3Z8H3; by sequence model)
- Dehalococcoides mccartyi (strain CBDB1): miaA, tRNA dimethylallyltransferase (Q3ZXC6; by sequence model)
- Deinococcus geothermalis (strain DSM 11300 / CIP 105573 / AG-3a): miaA, tRNA dimethylallyltransferase (Q1J022; by sequence model)
- Deinococcus radiodurans (strain ATCC 13939 / DSM 20539 / JCM 16871 / CCUG 27074 / LMG 4051 / NBRC 15346 / NCIMB 9279 / VKM B-1422 / R1): miaA, tRNA dimethylallyltransferase (Q9RTR6; by sequence model)
- Delftia acidovorans (strain DSM 14801 / SPH-1): miaA, tRNA dimethylallyltransferase (A9BN87; by sequence model)
- Desulfatibacillum aliphaticivorans: miaA, tRNA dimethylallyltransferase (B8FNN5; by sequence model)
- Desulfitobacterium hafniense (strain DSM 10664 / DCB-2): miaA, tRNA dimethylallyltransferase (B8FWE4; by sequence model)
- Desulfitobacterium hafniense (strain Y51): miaA, tRNA dimethylallyltransferase (Q24X66; by sequence model)
- Desulforamulus reducens (strain ATCC BAA-1160 / DSM 100696 / MI-1) (Desulfotomaculum reducens): miaA, tRNA dimethylallyltransferase (A4J5Q1; by sequence model)
- Desulforudis audaxviator (strain MP104C): miaA, tRNA dimethylallyltransferase (B1I295; by sequence model)
- Desulfosudis oleivorans (strain DSM 6200 / JCM 39069 / Hxd3) (Desulfococcus oleovorans): miaA, tRNA dimethylallyltransferase (A9A0U3; by sequence model)
- Desulfotalea psychrophila (strain LSv54 / DSM 12343): miaA, tRNA dimethylallyltransferase (Q6ALW6; by sequence model)
- Desulfovibrio desulfuricans (strain ATCC 27774 / DSM 6949 / MB): miaA, tRNA dimethylallyltransferase (B8J3C2; by sequence model)
- Dichelobacter nodosus (strain VCS1703A): miaA, tRNA dimethylallyltransferase (A5EXM7; by sequence model)
